Organism: Staphylococcus aureus (strain MSSA476)

Sub-pathway: betaine aldehyde from choline (cytochrome c reductase route)
Step 1 of 1: Oxygen-dependent choline dehydrogenase, gene betA (SAS2497), UniProt Q6G664, EC 1.1.99.1, 1.2.1.8
  choline + A = betaine aldehyde + AH2 [RHEA:17433]
  betaine aldehyde + NAD(+) + H2O = glycine betaine + NADH + 2 H(+) [RHEA:15305]
  Cofactors: FAD
  Evidence for the pathway: by sequence model

Pathway: betaine biosynthesis via choline pathway (amine and polyamine biosynthesis) in Staphylococcus aureus (strain MSSA476).
